Glycolysis in Ehrlichia chaffeensis (strain ATCC CRL-10679 / Arkansas)

Class: Carbohydrate degradation

Sub-pathway: D-glyceraldehyde 3-phosphate from glycerone phosphate
Step 1 of 1: Triosephosphate isomerase, gene tpiA (ECH_0646), UniProt Q2GGH7, EC 5.3.1.1
  D-glyceraldehyde 3-phosphate = dihydroxyacetone phosphate [RHEA:18585]
  Location: Cytoplasm
  Evidence for the pathway: by sequence model

Sub-pathway: pyruvate from D-glyceraldehyde 3-phosphate
Step 3 of 5: 2,3-bisphosphoglycerate-independent phosphoglycerate mutase, gene gpmI (ECH_0505), UniProt Q2GGW3, EC 5.4.2.12
  (2R)-2-phosphoglycerate = (2R)-3-phosphoglycerate [RHEA:15901]
  Cofactors: Mn(2+)
  Evidence for the pathway: by sequence model
Step 4 of 5: Enolase, gene eno (ECH_0544), UniProt Q2GGS6, EC 4.2.1.11
  (2R)-2-phosphoglycerate = phosphoenolpyruvate + H2O [RHEA:10164]
  Cofactors: Mg(2+)
  Location: Cytoplasm. Secreted. Cell surface
  Function: Catalyzes the reversible conversion of 2-phosphoglycerate (2-PG) into phosphoenolpyruvate (PEP). It is essential for the degradation of carbohydrates via glycolysis.
  Evidence for the pathway: by sequence model
